feaR
Escherichia coli K-12 MG1655, RegulonDB 14.5

Location: 1446378-1447283, reverse strand
Promoter sequences: the transcription start is the capital letter

Genes in order:
1. feaR (b1384): DNA-binding transcriptional activator FeaR

Transcription units:
- feaR, from promoter feaRp1 (sigma70), start -66 from feaR, sequence cgtgacaataaccgcttatgtctctatgcctgacaagacttatttcctatagtcaggctcAttagcttcgtttattgcaac; activated by PhosphorylatedQseB. Weak evidence, PMID 8631685.
- feaR, from promoter feaRp2 (sigma70), start -26 from feaR, sequence tatttcctatagtcaggctcattagcttcgtttattgcaacacaaatgcaacaataaaaaTacatttcacagagcgaaaac; activated by Nac, CRP-cyclic-AMP; repressed by NsrR, PhoB-phosphorylated, PhosphorylatedQseB. Weak evidence, PMID 8631685, 24013633, 29038253.
- feaR, from promoter feaRp3 (sigma70), start -111 from feaR, sequence ttcgctgtgacattcgctttgtcagctgtgacaagctccgcaaatcgtgacaataaccgcTtatgtctctatgcctgacaa. Weak evidence, PMID 8631685.
- feaR, from promoter feaRp, start -84 from feaR, sequence gtgacaagctccgcaaatcgtgacaataaccgcttatgtctctatgcctgacaagacttaTttcctatagtcaggctcatt. Weak evidence, PMID 8631685.
